Pelargonidin 3-glucoside (cpd08919) in ModelSEED biochemistry

formula C21H20O10, charge 0, mass 431.0; SMILES [O-]c1cc(O)cc2[o+]c(-c3ccc(O)cc3)c(O[C@@H]3O[C@H](CO)[C@@H](O)[C@H](O)[C@H]3O)cc12; InChIKey ABVCUBUIXWJYSE-GQUPQBGVSA-N

Synonyms: 3-(beta-D-glucopyranosyloxy)-55,7-dihydroxy-2-(4-hydroxyphenyl)-1-benzopyrylium chloride; 3-(beta-D-glucopyranosyloxy)-7-hydroxy-2-(4-hydroxyphenyl)chromenium-5-olate; Pelargonidin 3-O-beta-D-glucoside; Pelargonidin 3-O-glucoside; callistephin; pelargonidin 3-O-beta-D-glucoside; pelargonidin-3-O-beta-D-glucoside

KEGG C12137; MetaCyc PELARGONIDIN-3-GLUCOSIDE-CMPD; ChEBI 144778

Formed in:
- UDP-glucose + Pelargonidin <=> UDP + H+ + Pelargonidin 3-glucoside (rxn04389, EC 2.4.1.115)
- Pelargonidin + UDP-GLUCOSE <=> UDP + H+ + Pelargonidin 3-glucoside (rxn20506, EC 2.4.1.115)
- UDP-glucose + Pelargonidin <=> UDP + Pelargonidin 3-glucoside (rxn31374, EC 2.4.1.91)
Consumed in:
- Pelargonidin 3-glucoside => Bisdemalonylsalvianin (rxn04613)
- Malonyl-CoA + Pelargonidin 3-glucoside <=> CoA + Pelargonidin 3-O-(6-O-malonyl-beta-D-glucoside) (rxn04616, EC 2.3.1.171)
- UDP-L-rhamnose + Pelargonidin 3-glucoside <=> UDP + H+ + Pelargonidin 3-O-rutinoside (rxn04617, EC 2.4.1.-)
- Caffeoyl-CoA + Pelargonidin 3-glucoside <=> CoA + Pelargonidin 3-O-(6-caffeoyl-beta-D-glucoside) (rxn07663, EC 2.3.1.-)
- UDP-glucose + Pelargonidin 3-glucoside => UDP + H+ + Pelargonin (rxn07664, EC 2.4.1.-)
- UDP-glucose + Pelargonidin 3-glucoside <=> UDP + H+ + Pelargonidin 3-O-sophoroside (rxn07667, EC 2.4.1.-, 2.4.1.297)
- 4-Coumaroyl-CoA + Pelargonidin 3-glucoside <=> CoA + Pelargonidin 3-(6-p-coumaroyl)glucoside (rxn07717, EC 2.3.1.-)
- Pelargonidin 3-glucoside + UDP-GLUCOSE => UDP + H+ + pelargonidin-3,5-diglucoside (rxn24466, EC 2.4.1.-)
- UDP-glucose + Pelargonidin 3-glucoside => UDP + H+ + pelargonidin-3,5-diglucoside (rxn24467, EC 2.4.1.-)
- Caffeoyl-CoA + Pelargonidin 3-glucoside <=> CoA + pelargonidin 3-O-beta-D-caffeoylglucoside (rxn24551, EC 2.3.1.-)
- 4-Coumaroyl-CoA + Pelargonidin 3-glucoside <=> CoA + H+ + pelargonidin 3-O-beta-D-p-coumaroylglucoside (rxn24552, EC 2.3.1.-)
- Pelargonidin 3-glucoside + UDP-GLUCOSE <=> UDP + H+ + Pelargonidin 3-O-sophoroside (rxn24665, EC 2.4.1.-)
- UDP-xylose + Pelargonidin 3-glucoside <=> UDP + H+ + Pelargonidin 3-O-beta-D-sambubioside (rxn40130)
- Pelargonidin 3-glucoside + 1-O-Vanilloyl-beta-D-glucose => H+ + Vanillate + Pelargonidin 3,7-di-O-beta-D-glucoside (rxn40136)
- 1-O-Sinapoyl-beta-D-glucose + Pelargonidin 3-glucoside => H+ + Sinapate + Pelargonin (rxn40138)
- Pelargonidin 3-glucoside + 1-Feruloyl-D-glucose => H+ + Ferulate + Pelargonidin 3,7-di-O-beta-D-glucoside (rxn41384)
- UDP-xylose + Pelargonidin 3-glucoside <=> UDP + H+ + pelargonidin 3-O-[2"-O-(xylosyl)] glucoside (rxn45815)
- Pelargonidin 3-glucoside + 1-O-beta-D-malylglucose <=> D-Glucose + pelargonidin 3-O-(6"-O-malyl-beta-D-glucoside) (rxn47626)
- Pelargonidin 3-glucoside + 1-O-Vanilloyl-beta-D-glucose => H+ + Vanillate + pelargonidin-3,5-diglucoside (rxn48416)